8-Epideoxyloganin tetraacetate
KEGG compound C11650

## Properties
* Formula: C25H34O13
* Exact mass: 542.1999
* Mol weight: 542.5297

## Classification
* Lipids > PR  Prenol lipids > PR01 Isoprenoids > PR0102 C10 isoprenoids (monoterpenes) > PR010207 Iridoid, 10-alkyliridoid and secoiridoid monoterpenoids
* Glycosides > O-glycosides > Iridoid glycosides

## Cross-references
* PubChem: 13815
* ChEBI: 2316
* LIPIDMAPS: LMPR0102070021
* 3DMET: B04287
* NIKKAJI: J2.775.715D
